Possible Homo sapiens genes, matched automatically to the figure's text: SOCS1, SOCS3, SOCS2, SOCS4, SOCS7, MAL, TRAF6, IRF3, IRF7

Caption: a SOCS protein structure. All SOCS proteins contain a central SH2 domain, an amino-terminal domain of variable length and a carboxy-terminal SOCS box. The SH2 domain recognizes and binds phosphorylated tyrosine residues on its specific substrate, such as JAK proteins. The SOCS box can interact with elongin B, elongin C, and cullin 5, utilizes the RING-finger-domain-only protein to recruit E2 ubiquitin-transferase, and ubiquitinates JAKs and other cytokine receptors, ultimately targeting them for proteasomal degradation. b Mechanism by which the SOCS proteins suppress the JAK-STAT pathway and TLR signaling pathway. Cytokines or interferons bind cellular membrane surface receptors, which activate and phosphorylate receptor-associated JAK proteins. Activated JAK proteins phosphorylate receptor cytoplasmic domains, which begin to recruit STATs, enabling their dimerization. Next, the dimerized complex enters the nucleus to initiate the transcription of different target genes, including the SOCS gene and immune effectors. SOCS proteins negatively regulate these pathways. In the JAK-STAT pathway, SOCS proteins compete with recruited STAT proteins for shared phospho-tyrosine residues or inhibit the activity of JAKs by the KIR domain of SOCS1 and SOCS3. Additionally, the SOCS box mediates the ubiquitination and degradation of bound receptor components. In the Toll-like receptor signaling pathway, SOCS1 and SOCS3 use the SH2 region to recognize and bind tyrosine-phosphorylated Mal, TNF receptor-associated factor 3/6 (TRAF3/6) and IRF7 [, , ]
Paper: The role of SOCS proteins in the development of virus- induced hepatocellular carcinoma. Jinyan Xie, et al. Virol J. 2021;18:74. PMC8045357, Fig. 1
Pathway figure: SOCS protein structure
